MNXR95359: Acyl-CoA: diacylglycerol acyltransferase (18:1(9Z))

Reaction: 1,2-Diacyl-sn-glycerol (1,2-di-(9Z)-octadecenoyl, 18:1(9Z)/18:1(9Z)) + (9Z)-octadecenoyl-coa = Triacylglycerol (18:1(9Z)/18:1(9Z)/18:1(9Z)) + CoA
Not balanced or not checked.
Compounds:
- 1,2-Diacyl-sn-glycerol (1,2-di-(9Z)-octadecenoyl, 18:1(9Z)/18:1(9Z)) (MNXM145565; biggM:12dgr1819Z1819Z)
- (9Z)-octadecenoyl-coa (MNXM728573; biggM:ocdce9coa)
- Triacylglycerol (18:1(9Z)/18:1(9Z)/18:1(9Z)) (MNXM145932; biggM:tag1819Z1819Z1819Z)
- CoA (MNXM727276; chebi:57287), C21H32N7O16P3S, charge -4, SMILES CC(C)(COP(=O)([O-])OP(=O)([O-])OC[C@H]1O[C@@H](N2C=NC3=C2N=CN=C3N)[C@H](O)[C@@H]1OP(=O)([O-])[O-])[C@@H](O)C(=O)NCCC(=O)NCCS

The same reaction in each source database:
- BiGG ACOADAGAT1819Z1819Z1819Z (Acyl-CoA: diacylglycerol acyltransferase (18:1(9Z))): Coenzyme A + Triacylglycerol (18:1(9Z)/18:1(9Z)/18:1(9Z)) = 1,2-Diacyl-sn-glycerol (1,2-di-(9Z)-octadecenoyl, 18:1(9Z)/18:1(9Z)) + (9Z)-octadecenoyl-coa
